Organism: Streptococcus pneumoniae serotype 4 (strain ATCC BAA-334 / TIGR4)

Sub-pathway: riboflavin from 2-hydroxy-3-oxobutyl phosphate and 5-amino-6-(D-ribitylamino)uracil
Step 1 of 2: 6,7-dimethyl-8-ribityllumazine synthase, gene ribH (SP_0175), UniProt P66040, EC 2.5.1.78
  (2S)-2-hydroxy-3-oxobutyl phosphate + 5-amino-6-(D-ribitylamino)uracil = 6,7-dimethyl-8-(1-D-ribityl)lumazine + phosphate + 2 H2O + H(+) [RHEA:26152]
  Function: Catalyzes the formation of 6,7-dimethyl-8-ribityllumazine by condensation of 5-amino-6-(D-ribitylamino)uracil with 3,4-dihydroxy-2-butanone 4-phosphate. This is the penultimate step in the biosynthesis of riboflavin.
  Evidence for the pathway: by sequence model

Pathway: riboflavin biosynthesis (cofactor biosynthesis) in Streptococcus pneumoniae serotype 4 (strain ATCC BAA-334 / TIGR4).
